Relations of Homo sapiens PKD2 in PhosphoSitePlus, through Pathway Commons

PKD2 has its phosphorylation controlled by AURKA [PMID 21983960, 23390129, 26269590, 32645325]; CSNK2A1 [PMID 14742446, 19651622, 21406692, 21712546, 21983960, 22424773 and 10 more]; GSK3A [PMID 16551655, 21712546, 21983960, 25850435]; PRKACA [PMID 21983960, 23390129, 26269590, 32645325]; PRKD2 [PMID 20881056, 23390129].